Pathway: Insulin signaling pathway
KEGG reference pathway map04910
Class: Organismal Systems > Endocrine system

Insulin binding to its receptor results in the tyrosine phosphorylation of insulin receptor substrates (IRS) by the insulin receptor tyrosine kinase (INSR). This allows association of IRSs with the regulatory subunit of phosphoinositide 3-kinase (PI3K). PI3K activates 3-phosphoinositide-dependent protein kinase 1 (PDK1), which activates Akt, a serine kinase. Akt in turn deactivates glycogen synthase kinase 3 (GSK-3), leading to activation of glycogen synthase (GYS) and thus glycogen synthesis. Activation of Akt also results in the translocation of GLUT4 vesicles from their intracellular pool to the plasma membrane, where they allow uptake of glucose into the cell. Akt also leads to mTOR-mediated activation of protein synthesis by eIF4 and p70S6K. The translocation of GLUT4 protein is also elicited through the CAP/Cbl/TC10 pathway, once Cbl is phosphorylated by INSR. Other signal transduction proteins interact with IRS including GRB2. GRB2 is part of the cascade including SOS, RAS, RAF and MEK that leads to activation of mitogen-activated protein kinase (MAPK) and mitogenic responses in the form of gene transcription. SHC is another substrate of INSR. When tyrosine phosphorylated, SHC associates with GRB2 and can thus activate the RAS/MAPK pathway independently of IRS-1.

[Interactions and regulation]
- SORBS1 binds FLOT.
- RAPGEF1 binds CBL/CBLB.
- RAPGEF1 activates RHOQ.
- CRK activates RHOQ.
- EXOC7 binds RHOQ.
- EXOC7 acts indirectly on SLC2A4.
- SLC2A4 is linked to D-Glucose (relation type not given).
- TRIP10 binds RHOQ.
- TRIP10 acts indirectly on SLC2A4.
- SOCS1 group (SOCS1, SOCS2, SOCS3, SOCS4) inhibits INSR by dephosphorylation.
- INSR activates SH2B, CBL/CBLB, SHC1 group (SHC1, SHC2, SHC3, SHC4) and IRS1 group (IRS1, IRS2, IRS3, IRS4) by phosphorylation.
- SH2B activates and inhibits CBL/CBLB.
- IRS1 group activates GRB2 and PIK3CA_B_D/PIK3R1_2_3.
- PIK3CA_B_D/PIK3R1_2_3 activates PRKCZ/PRKCI, PDPK1 and the complex of RAPTOR + MTOR via Phosphatidylinositol-3,4,5-trisphosphate.
- PRKCZ/PRKCI indirectly activates SLC2A4.
- PRKCZ/PRKCI acts indirectly on SREBP1.
- SREBP1 indirectly activates ACACA/ACACB, FASN, PKLR and HK/GCK.
- PDPK1 activates AKT and RPS6KB by phosphorylation.
- PDPK1 activates PRKCZ/PRKCI by phosphorylation.
- AKT activates PDE3B and the complex of RAPTOR + MTOR by phosphorylation.
- AKT inhibits FOXO1, GSK3B, BAD and TSC2 by phosphorylation.
- AKT acts indirectly on PPP1C/PPP1R3/PPP1R3F and SLC2A4.
- GSK3B inhibits GYS by phosphorylation.
- GYS activates Starch.
- FOXO1 dissociates from PPARGC1A.
- FOXO1 induces expression of G6PC, FBP and pckA.
- PPP1C/PPP1R3/PPP1R3F inhibits PHKG/CALM/PHKA_B by dephosphorylation.
- PPP1C/PPP1R3/PPP1R3F activates GYS by dephosphorylation.
- PHKG/CALM/PHKA_B activates PYG by phosphorylation.
- PYG inhibits Starch.
- PDE3B inhibits 3',5'-Cyclic AMP.
- 3',5'-Cyclic AMP activates PKA/PRKAR.
- PKA/PRKAR activates LIPE by phosphorylation.
- The complex of RAPTOR + MTOR activates RPS6KB by phosphorylation.
- The complex of RAPTOR + MTOR inhibits EIF4EBP1 by phosphorylation.
- EIF4EBP1 inhibits EIF4E.
- RPS6KB activates RP-S6e.
- GRB2 activates SOS.
- SOS activates HRAS/KRAS/NRAS.
- HRAS/KRAS/NRAS activates BRAF/RAF1/ARAF.
- BRAF/RAF1/ARAF activates MAP2K1/MAP2K2 by phosphorylation.
- MAP2K1/MAP2K2 activates ERK by phosphorylation.
- ERK activates MKNK and ELK1 by phosphorylation.
- MKNK activates EIF4E by phosphorylation.
- SHC1 group activates GRB2.
- PTPN1 inhibits INSR and IRS1 group by dephosphorylation.
- SHIP2 inhibits Phosphatidylinositol-3,4,5-trisphosphate.
- INPP5A inhibits Phosphatidylinositol-3,4,5-trisphosphate.
- PRKAA/PRKAB/PRKAG inhibits ACACA/ACACB by phosphorylation.
- INS activates INSR.
- JNK inhibits IRS1 group by phosphorylation.
- IKBKB inhibits IRS1 group by phosphorylation.
- PTPRF inhibits INSR and IRS1 group by dephosphorylation.
- PTPRF acts indirectly on SHC1 group.
- The complex of TSC2 + TSC1 inhibits RHEB.
- RHEB activates the complex of RAPTOR + MTOR.

[Orthologs on the map]
- fatty acid synthase, animal type (FASN, K00665) [EC 2.3.1.85]: human FASN
- glycogen phosphorylase (PYG, glgP, K00688) [EC 2.4.1.1]: human PYGB, PYGL, PYGM; budding yeast GPH1; E. coli malP, glgP
- glycogen synthase (GYS, K00693) [EC 2.4.1.11]: human GYS1, GYS2; budding yeast GSY1, GSY2
- hexokinase (HK, K00844) [EC 2.7.1.1]: human HK1, HK2, HK3, HKDC1; budding yeast GLK1, EMI2, HXK1, HXK2, NGK1
- phosphorylase kinase gamma subunit (PHKG, K00871) [EC 2.7.11.19]: human PHKG1, PHKG2
- phosphatidylinositol-4,5-bisphosphate 3-kinase catalytic subunit alpha/beta/delta (PIK3CA_B_D, K00922) [EC 2.7.1.153]: human PIK3CA, PIK3CB, PIK3CD, PIK3CG
- glucose-6-phosphatase (G6PC, K01084) [EC 3.1.3.9]: human G6PC1, G6PC2, G6PC3
- inositol polyphosphate 5-phosphatase INPP5A (INPP5A, K01106) [EC 3.1.3.56]: human INPP5J, INPP5A, INPP5K
- phosphoenolpyruvate carboxykinase (GTP) (pckA, PCK, K01596) [EC 4.1.1.32]: human PCK1, PCK2
- acetyl-CoA carboxylase / biotin carboxylase 2 (ACACB, K01946) [EC 6.4.1.2, 6.3.4.14, 2.1.3.15]: human ACACB
- Bcl-2-antagonist of cell death (BAD, K02158): human BAD
- calmodulin (CALM, K02183): human CALML6, CALML5, CALM1, CALM2, CALM3, CALML3, CALML4; budding yeast CMD1
- phosphoinositide-3-kinase regulatory subunit alpha/beta/delta (PIK3R1_2_3, K02649): human P3R3URF-PIK3R3, PIK3R5, PIK3R1, PIK3R2, PIK3R3
- GTPase HRas (HRAS, K02833): human HRAS
- small subunit ribosomal protein S6e (RP-S6e, RPS6, K02991): human RPS6; budding yeast RPS6B, RPS6A
- glycogen synthase kinase 3 beta (GSK3B, K03083) [EC 2.7.11.26]: human GSK3B
- son of sevenless (SOS, K03099): human SOS1, SOS2; budding yeast CDC25
- translation initiation factor 4E (EIF4E, K03259): human EIF4E, EIF4E1B, EIF4E2; budding yeast CDC33
- fructose-1,6-bisphosphatase I (FBP, fbp, K03841) [EC 3.1.3.11]: human FBP1, FBP2; budding yeast FBP1; E. coli fbp
- protein kinase A (PKA, K04345) [EC 2.7.11.11]: human PRKACA, PRKACB, PRKACG, PRKX; budding yeast TPK1, TPK3, TPK2
- growth factor receptor-bound protein 2 (GRB2, K04364): human GRB2
- B-Raf proto-oncogene serine/threonine-protein kinase (BRAF, K04365) [EC 2.7.11.1]: human BRAF
- RAF proto-oncogene serine/threonine-protein kinase (RAF1, K04366) [EC 2.7.11.1]: human RAF1
- mitogen-activated protein kinase kinase 1 (MAP2K1, MEK1, K04368) [EC 2.7.12.2]: human MAP2K1
- mitogen-activated protein kinase kinase 2 (MAP2K2, MEK2, K04369) [EC 2.7.12.2]: human MAP2K2
- mitogen-activated protein kinase 1/3 (ERK, MAPK1_3, K04371) [EC 2.7.11.24]: human MAPK1, MAPK3; budding yeast FUS3, KSS1
- MAP kinase interacting serine/threonine kinase (MKNK, MNK, K04372) [EC 2.7.11.1]: human MKNK2, MKNK1
- ETS domain-containing protein Elk-1 (ELK1, K04375): human ELK1
- C-crk adapter molecule crk (CRK, CRKII, K04438): human CRK, CRKL
- mitogen-activated protein kinase 8/9/10 (c-Jun N-terminal kinase) (JNK, K04440) [EC 2.7.11.24]: human MAPK8, MAPK9, MAPK10
- RAC serine/threonine-protein kinase (AKT, K04456) [EC 2.7.11.1]: human AKT3, AKT1, AKT2
- insulin (INS, K04526): human INS
- insulin receptor (INSR, CD220, K04527) [EC 2.7.10.1]: human INSR
- ribosomal protein S6 kinase beta (RPS6KB, K04688) [EC 2.7.11.1]: human RPS6KB1, RPS6KB2
- suppressor of cytokine signaling 1 (SOCS1, JAB, K04694): human SOCS1
- suppressor of cytokine signaling 2 (SOCS2, CIS2, K04695): human SOCS2
- suppressor of cytokine signaling 3 (SOCS3, CIS3, K04696): human SOCS3
- suppressor of cytokine signaling 4 (SOCS4, K04697): human SOCS4
- E3 ubiquitin-protein ligase CBL (CBL, K04707) [EC 2.3.2.27]: human CBLC, CBL, CBLB
- cAMP-dependent protein kinase regulator (PRKAR, K04739): human PRKAR1A, PRKAR1B, PRKAR2A, PRKAR2B; budding yeast BCY1
- receptor-type tyrosine-protein phosphatase F (PTPRF, LAR, K05695) [EC 3.1.3.48]: human PTPRF
- tyrosine-protein phosphatase non-receptor type 1 (PTPN1, PTP1B, K05696) [EC 3.1.3.48]: human PTPN1
- atypical protein kinase C iota type (PRKCI, K06069) [EC 2.7.11.13]: human PRKCI, PRKCZ
- sorbin and SH3 domain containing protein 1 (SORBS1, SH3D5, K06086): human SORBS1
- serine/threonine-protein phosphatase PP1 catalytic subunit (PPP1C, K06269) [EC 3.1.3.16]: human PPP1CA, PPP1CB, PPP1CC; budding yeast PPZ2, GLC7, PPZ1, PPQ1
- 3-phosphoinositide dependent protein kinase-1 (PDPK1, K06276) [EC 2.7.11.1]: human PDPK1; budding yeast PKH3, PKH1, PKH2
- Rap guanine nucleotide exchange factor 1 (RAPGEF1, GRF2, K06277): human RAPGEF1
- SHC-transforming protein 1 (SHC1, K06279): human SHC2, SHC4, SHC3, SHC1
- insulin receptor substrate 2 (IRS2, K07187): human IRS2
- hormone-sensitive lipase (LIPE, HSL, K07188) [EC 3.1.1.79]: human LIPE
- protein phosphatase 1 regulatory subunit 3A/B/C/D/E (PPP1R3, K07189): human PPP1R3A, PPP1R3C, PPP1R3D, PPP1R3B, PPP1R3E
- phosphorylase kinase alpha/beta subunit (PHKA_B, K07190): human PHKA1, PHKA2, PHKB
- MFS transporter, SP family, solute carrier family 2 (facilitated glucose transporter), member 4 (SLC2A4, GLUT4, K07191): human SLC2A4
- flotillin (FLOT, floT, K07192): human FLOT1, FLOT2; E. coli yqiK
- SH2B adapter protein 2 (SH2B, APS, K07193): human SH2B2
- Ras homolog gene family, member Q (RHOQ, TC10, K07194): human RHOQ
- exocyst complex component 7 (EXOC7, EXO70, K07195): human EXOC7; budding yeast EXO70
- thyroid hormone receptor interactor 10 (TRIP10, CIP4, K07196): human TRIP10
- sterol regulatory element-binding transcription factor 1 (SREBP1, SREBF1, K07197): human SREBF1
- 5'-AMP-activated protein kinase, catalytic alpha subunit (PRKAA, AMPK, K07198) [EC 2.7.11.31]: human PRKAA1, PRKAA2
- 5'-AMP-activated protein kinase, regulatory beta subunit (PRKAB, K07199): human PRKAB1, PRKAB2
- 5'-AMP-activated protein kinase, regulatory gamma subunit (PRKAG, K07200): human PRKAG2, PRKAG3, PRKAG1; budding yeast SNF4
- forkhead box protein O1 (FOXO1, K07201): human FOXO1
- alpha peroxisome proliferator-activated receptor gamma coactivator 1-alpha (PPARGC1A, PGC1A, K07202): human PPARGC1A
- serine/threonine-protein kinase mTOR (MTOR, FRAP, K07203) [EC 2.7.11.1]: human MTOR; budding yeast TOR1, TOR2
- regulatory associated protein of mTOR (RAPTOR, K07204): human RPTOR; budding yeast KOG1
- eukaryotic translation initiation factor 4E binding protein 1 (EIF4EBP1, K07205): human EIF4EBP1
- tuberous sclerosis 1 (TSC1, K07206): human TSC1
- tuberous sclerosis 2 (TSC2, K07207): human TSC2
- Ras homolog enriched in brain (RHEB, K07208): human RHEB; budding yeast RHB1
- inhibitor of nuclear factor kappa-B kinase subunit beta (IKBKB, IKKB, K07209) [EC 2.7.11.10]: human IKBKB
- GTPase KRas (KRAS, KRAS2, K07827): human KRAS; budding yeast RAS2, RAS1
- GTPase NRas (NRAS, K07828): human NRAS
- A-Raf proto-oncogene serine/threonine-protein kinase (ARAF, ARAF1, K08845) [EC 2.7.11.1]: human ARAF
- acetyl-CoA carboxylase / biotin carboxylase 1 (ACACA, K11262) [EC 6.4.1.2, 6.3.4.14, 2.1.3.15]: human ACACA, ACACB; budding yeast HFA1, ACC1
- pyruvate kinase isozymes R/L (PKLR, K12406) [EC 2.7.1.40]: human PKLR
- glucokinase (GCK, K12407) [EC 2.7.1.2]: human GCK
- cGMP-inhibited 3',5'-cyclic phosphodiesterase B (PDE3B, K13296) [EC 3.1.4.17]: human PDE3A, PDE3B
- phosphatidylinositol-3,4,5-trisphosphate 5-phosphatase 2 (SHIP2, INPPL1, K15909) [EC 3.1.3.86]: human INPPL1
- insulin receptor substrate 1 (IRS1, K16172): human IRS1
- insulin receptor substrate 3 (IRS3, K17445)
- insulin receptor substrate 4 (IRS4, K17446): human IRS4
- SHC-transforming protein 2 (SHC2, K17447): human SHC2
- SHC-transforming protein 3 (SHC3, K17448): human SHC3
- SHC-transforming protein 4 (SHC4, K17449): human SHC4
- protein phosphatase 1 regulatory subunit 3F (PPP1R3F, R3F, K17453): human PPP1R3F
- TBC1 domain family member 4 (TBC1D4, AS160, K17902): human TBC1D4
- atypical protein kinase C zeta type (PRKCZ, K18952) [EC 2.7.11.13]: human PRKCZ
- E3 ubiquitin-protein ligase CBL-B (CBLB, K22517) [EC 2.3.2.27]: human CBLB
- C2 domain-containing protein 5 (C2CD5, CDP138, K29164)

[Compounds]
- D-Glucose (C00031)
- Starch (C00369)
- 3',5'-Cyclic AMP (C00575)
- Phosphatidylinositol-3,4,5-trisphosphate (C05981)

[Network elements (human)]
- INS-AKT signaling pathway (N01708)

[Related pathways]
- Glycolysis / Gluconeogenesis (map00010)
- Fatty acid biosynthesis (map00061)
- Starch and sucrose metabolism (map00500)
- MAPK signaling pathway (map04010)
- Phosphatidylinositol signaling system (map04070)
- Apoptosis (map04210)

[References]
- Ogawa W and Kasuga M. [Mechanism of insulin action and diabetes mellitus] Seikagaku 75:1332-44 (2003)
- Bevan P. Insulin signalling. J Cell Sci 114:1429-30 (2001)
- Kanzaki M and Pessin JE. Insulin signaling: GLUT4 vesicles exit via the exocyst. Curr Biol 13:R574-6 (2003) doi:10.1016/S0960-9822(03)00478-0
- Moodie SA et al. Identification of the APS protein as a novel insulin receptor substrate. J Biol Chem 274:11186-93 (1999) doi:10.1074/jbc.274.16.11186
- Gual P et al. Positive and negative regulation of insulin signaling through IRS-1 phosphorylation. Biochimie 87:99-109 (2005) doi:10.1016/j.biochi.2004.10.019
- Le Good JA et al. Protein kinase C isotypes controlled by phosphoinositide 3-kinase through the protein kinase PDK1. Science 281:2042-5 (1998) PMID:9748166
- Saltiel AR and Kahn CR. Insulin signalling and the regulation of glucose and lipid metabolism. Nature 414:799-806 (2001) doi:10.1038/414799a
- Inoki K et al. Dysregulation of the TSC-mTOR pathway in human disease. Nat Genet 37:19-24 (2005) doi:10.1038/ng1494
- Ruggero D and Sonenberg N. The Akt of translational control. Oncogene 24:7426-34 (2005) doi:10.1038/sj.onc.1209098
- Nave BT et al. Mammalian target of rapamycin is a direct target for protein kinase B: identification of a convergence point for opposing effects of insulin and amino-acid deficiency on protein translation. Biochem J 344 Pt 2:427-31 (1999) doi:10.1042/bj3440427
- Pullen N et al. Phosphorylation and activation of p70s6k by PDK1. Science 279:707-10 (1998) PMID:9445476
- Ogawa W et al. Role of binding proteins to IRS-1 in insulin signalling. Mol Cell Biochem 182:13-22 (1998) PMID:9609110
- Ceresa BP and Pessin JE. Insulin regulation of the Ras activation/inactivation cycle. Mol Cell Biochem 182:23-9 (1998) PMID:9609111
- Pollak MN et al. Insulin-like growth factors and neoplasia. Nat Rev Cancer 4:505-18 (2004) doi:10.1038/nrc1387
- Datta SR et al. Akt phosphorylation of BAD couples survival signals to the cell-intrinsic death machinery. Cell 91:231-41 (1997) PMID:9346240
- Ferre P and Foufelle F. SREBP-1c transcription factor and lipid homeostasis: clinical perspective. Horm Res 68:72-82 (2007) doi:10.1159/000100426
- Raghow R et al. SREBPs: the crossroads of physiological and pathological lipid homeostasis. Trends Endocrinol Metab 19:65-73 (2008) doi:10.1016/j.tem.2007.10.009
- Clement S et al. The lipid phosphatase SHIP2 controls insulin sensitivity. Nature 409:92-7 (2001) doi:10.1038/35051094
- Backers K et al. The termination of PI3K signalling by SHIP1 and SHIP2 inositol 5-phosphatases. Adv Enzyme Regul 43:15-28 (2003) doi:10.1016/S0065-2571(02)00043-2
- PubMed ids linked to this entry: 10196204, 10567225, 11282018, 11343120, 11742412, 12791379, 12867054, 14635525, 15229476, 15624019, 15733744, 16288289, 17344645, 18291668, 9609110, 9609111, 9748166, 9346240, 9445476
